Organism: Homo sapiens
EC: 2.4.1.175, 2.4.1.226
Location: Golgi apparatus; Golgi stack membrane; Single-pass type II membrane protein (Probable)
General function: Involved in transferase activity, transferring hexosyl groups
Specific function: Has both beta-1,3-glucuronic acid and beta-1,4-N-acetylgalactosamine transferase activity. Transfers glucuronic acid (GlcUA) from UDP-GlcUA and N-acetylgalactosamine (GalNAc) from UDP-GalNAc to the non-reducing end of the elongating chondroitin polymer. Involved in the negative control of osteogenesis likely through the modulation of NOTCH signaling.
Domains: CHGN (PF05679)

## Reactions
UDP-N-acetyl-alpha-D-galactosamine + beta-D-glucuronosyl-(1->3)-N-acetyl-beta-D-galactosaminyl-proteoglycan = Uridine 5'-diphosphate + N-acetyl-beta-D-galactosaminyl-(1->4)-beta-D-glucuronosyl-(1->3)-N-acetyl-beta-D-galactosaminyl-proteoglycan (experimental data)
Uridine diphosphate glucuronic acid + N-acetyl-beta-D-galactosaminyl-(1->4)-beta-D-glucuronosyl-proteoglycan = Uridine 5'-diphosphate + beta-D-glucuronosyl-(1->3)-N-acetyl-beta-D-galactosaminyl-(1->4)-beta-D-glucuronosyl-proteoglycan (experimental data)
Uridine diphosphate-N-acetylgalactosamine + D-Glucuronyl-N-acetyl-1,3-beta-D-galactosaminylproteoglycan = Uridine 5'-diphosphate + N-Acetyl-beta-D-galactosaminyl-1,4-beta-D-glucuronyl-N-acetyl-1,3-beta-D-galactosaminylproteoglycan (experimental data; R04603)
UDP-D-glucuronate+ = UDP+ (experimental data; R05931)
UDP-N-acetyl-D-galactosamine+ = UDP+ (experimental data; R05932)
UDP-D-glucuronate+ = UDP+ (experimental data; R05933)
UDP-N-acetyl-D-galactosamine+ = UDP+ (experimental data; R05934)
Uridine diphosphate glucuronic acid + N-Acetyl-beta-D-galactosaminyl-(1->4)-beta-D-glucuronosylproteoglycan = Uridine 5'-diphosphate + beta-D-Glucuronosyl-(1->3)-N-acetyl-beta-D-galactosaminyl-(1->4)-beta-D-glucuronosylproteoglycan (experimental data; R07336)

## Associated metabolites
Cobalt; Manganese; Uridine 5'-diphosphate; Uridine diphosphate-N-acetylgalactosamine; Uridine diphosphate glucuronic acid; Lactosamine; Cadmium; UDP-N-acetyl-alpha-D-galactosamine

## Pathways
Glycosaminoglycan biosynthesis - chondroitin sulfate / dermatan sulfate (map00532)

## Gene Ontology
Biological process: response to nutrient levels; negative regulation of ossification; chondroitin sulfate biosynthetic process; carbohydrate metabolic process
Cellular component: Golgi cisterna membrane; extracellular region; Golgi membrane; integral to membrane
Component: cell part; membrane; organelle membrane; golgi membrane; golgi cisterna membrane
Function: catalytic activity; transferase activity, transferring hexosyl groups; transferase activity, transferring glycosyl groups; transferase activity
Molecular function: metal ion binding; glucuronosyl-N-acetylgalactosaminyl-proteoglycan 4-beta-N-acetylgalactosaminyltransferase activity; N-acetylgalactosaminyl-proteoglycan 3-beta-glucuronosyltransferase activity

## References
PMID 15489334, PMID 12975309, PMID 10231032, PMID 12907687, PMID 12716890, PMID 11514575

Protein: Chondroitin sulfate synthase 1 (gene CHSY1, UniProt Q86X52, HMDBP01105, locus 15q26.3); also called ChSy-1, Chondroitin glucuronyltransferase 1, Chondroitin synthase 1, Glucuronosyl-N-acetylgalactosaminyl-proteoglycan 4-beta-N-acetylgalactosaminyltransferase 1, N-acetylgalactosaminyl-proteoglycan 3-beta-glucuronosyltransferase 1, N-acetylgalactosaminyltransferase 1